kctd15a (ZFIN:ZDB-GENE-041010-105)
GO-CAM causal activity model. Organism: Danio rerio.

Annotated activities:
- kctd15a acts causally upstream of or within brain development [genetic interaction: PMID 29216270]
- kctd15a acts causally upstream of or within regulation of RNA biosynthetic process [direct assay: PMID 23382213]
- kctd15a acts causally upstream of or within pharyngeal system development [genetic interaction: PMID 20685732]
- kctd15a acts causally upstream of or within neural crest cell differentiation [genetic interaction: PMID 29216270]